Organism: Nitrosomonas sp. (strain Is79A3)

Member: Probable peptidoglycan glycosyltransferase FtsW, gene ftsW (Nit79A3_3535), UniProt F8GE40, EC 2.4.99.28
  [GlcNAc-(1->4)-Mur2Ac(oyl-L-Ala-gamma-D-Glu-L-Lys-D-Ala-D-Ala)](n)-di-trans,octa-cis-undecaprenyl diphosphate + beta-D-GlcNAc-(1->4)-Mur2Ac(oyl-L-Ala-gamma-D-Glu-L-Lys-D-Ala-D-Ala)-di-trans,octa-cis-undecaprenyl diphosphate = [GlcNAc-(1->4)-Mur2Ac(oyl-L-Ala-gamma-D-Glu-L-Lys-D-Ala-D-Ala)](n+1)-di-trans,octa-cis-undecaprenyl diphosphate + di-trans,octa-cis-undecaprenyl diphosphate + H(+) [RHEA:23708]
  Location: Cell inner membrane; Multi-pass membrane protein
  Function: Peptidoglycan polymerase that is essential for cell division.
  Evidence for the pathway: by sequence model

Pathway: peptidoglycan biosynthesis (cell wall biogenesis) in Nitrosomonas sp. (strain Is79A3).
